# LYN
Type: protein
Organism: Homo sapiens
Identifier: P07948
Protein name: Tyrosine-protein kinase Lyn

Targets:
1. LYN up-regulates the activity of ACLY by phosphorylation at Tyr682, Tyr227, Tyr252. PMID 32420483
2. LYN up-regulates the activity of BCR-Dk (complex) by phosphorylation. PMID 32323266
3. LYN up-regulates the activity of BCR-Dl (complex) by phosphorylation. PMID 32323266
4. LYN up-regulates the activity of BCR-Mk (complex) by phosphorylation. PMID 32323266
5. LYN up-regulates the activity of BCR-Ml (complex) by phosphorylation. PMID 32323266
6. LYN up-regulates BTK by phosphorylation at Tyr551. PMID 8630736
7. LYN up-regulates the activity of CD19 by phosphorylation at Tyr531, Tyr500. PMID 10933394, PMID 25673924
8. LYN up-regulates CD19 by phosphorylation at Tyr531, Tyr500. PMID 10933394
9. LYN up-regulates the activity of CD79A by phosphorylation at Tyr188. PMID 9531288
10. LYN up-regulates the activity of CD79B by phosphorylation at Tyr196. PMID 9531288
11. LYN up-regulates the activity of DAPP1 by phosphorylation at Tyr139. PMID 10880360
12. LYN up-regulates the activity of DOK3 by phosphorylation. PMID 32323266
13. LYN up-regulates the activity of EGFR by phosphorylation at Tyr1125. PMID 22430206
14. LYN up-regulates the activity of FCGR2A by phosphorylation at Tyr304. PMID 8756631
15. LYN up-regulates the activity of FCGR2B by phosphorylation at Tyr292. PMID 8756631
16. LYN up-regulates the activity of FCGR2C by phosphorylation at Tyr310. PMID 8756631
17. LYN up-regulates the activity of GCSAM by phosphorylation at Tyr107, Tyr86, Tyr106, Tyr128, Tyr80. PMID 31362927
18. LYN up-regulates the activity of GLO1 by phosphorylation at Tyr136. PMID 34838714
19. LYN up-regulates the activity of HCLS1 by phosphorylation at Tyr397, Tyr378. PMID 9104825
20. LYN up-regulates the activity of IL5RA by phosphorylation. PMID 29029406
21. LYN up-regulates the activity of INPP5D by phosphorylation. PMID 27206658
22. LYN up-regulates the activity of KCND3 by phosphorylation at Tyr108. PMID 22198508
23. LYN up-regulates the activity of LPXN by phosphorylation at Tyr72. PMID 17640867
24. LYN up-regulates the activity of LYN by phosphorylation at Tyr397. PMID 8530369
25. LYN up-regulates the activity of MAP4K1 by phosphorylation at Tyr381. PMID 11514608
26. LYN up-regulates the activity of MCM7 by phosphorylation at Tyr600. PMID 23764002
27. LYN up-regulates the activity of PAG1 by phosphorylation at Tyr317, Tyr387, Tyr417. PMID 16920712
28. LYN up-regulates the activity of PLCG1 by phosphorylation at Tyr783, Tyr771. PMID 7682059
29. LYN up-regulates the activity of PLCG2 by phosphorylation at Tyr753, Tyr759. PMID 7682059
30. LYN up-regulates PPP1R15A by phosphorylation. PMID 11517336
31. LYN up-regulates the activity of PRKCD by phosphorylation at Tyr52. PMID 9692543
32. LYN up-regulates the activity of PTGS2 by phosphorylation at Tyr120. PMID 24970799
33. LYN up-regulates the activity of PTPN6 by phosphorylation at Tyr564. PMID 10574931
34. LYN up-regulates the activity of RGS16 by phosphorylation at Tyr168. PMID 12588871
35. LYN up-regulates the activity of STAT3 by phosphorylation. PMID 17146444
36. LYN up-regulates the activity of SYK by phosphorylation. PMID 30104977
37. LYN up-regulates the activity of WAS by phosphorylation at Tyr291. PMID 17890224
38. LYN down-regulates the activity of CASP8 by phosphorylation at Tyr380, Tyr448. PMID 18086677
39. LYN down-regulates the activity of CD22 by phosphorylation. PMID 32323266
40. LYN down-regulates the activity of CDK2 by phosphorylation at Tyr15. PMID 8806683
41. LYN down-regulates CDKN1B by phosphorylation at Tyr88. PMID 21423214
42. LYN down-regulates the activity of IKBKG by phosphorylation at Tyr374. PMID 23131831
43. LYN down-regulates the activity of IRF5 by phosphorylation at Tyr313, Tyr335. PMID 30515152, PMID 27521268
44. LYN down-regulates NLRP3 by phosphorylation at Tyr918. PMID 34699250
45. LYN down-regulates the activity of PPP1R8 by phosphorylation at Tyr264, Tyr335. PMID 11104670
46. LYN down-regulates the activity of PRKCD by phosphorylation at Tyr567. PMID 11812791
47. LYN down-regulates the activity of PRKDC by phosphorylation. PMID 9748231
48. LYN down-regulates the activity of SOCS1 by phosphorylation at Tyr80. PMID 31101761
49. LYN down-regulates the activity of YY1 by phosphorylation at Tyr8, Tyr254, Tyr383. PMID 26198631
50. LYN acts, with unknown effect, on HCLS1 by phosphorylation at Tyr222. PMID 10066823
51. LYN acts, with unknown effect, on NMT1 by phosphorylation at Tyr180. PMID 11594778
52. LYN acts, with unknown effect, on PDIA3 by phosphorylation at Tyr467, Tyr454, Tyr445. PMID 8631326
53. LYN acts, with unknown effect, on SLAMF1 by phosphorylation at Tyr327. PMID 15315965
54. LYN acts, with unknown effect, on SLC4A1 by phosphorylation at Tyr904, Tyr359. PMID 10942405